Organism: Shewanella amazonensis (strain ATCC BAA-1098 / SB2B)

Sub-pathway: sulfite from sulfate
Step 1 of 3: Sulfate adenylyltransferase subunit 2, gene cysD (Sama_2891), UniProt A1S9N7, EC 2.7.7.4
  sulfate + ATP + H(+) = adenosine 5'-phosphosulfate + diphosphate [RHEA:18133]
  Evidence for the pathway: by sequence model
Step 2 of 3: Adenylyl-sulfate kinase, gene cysC (Sama_2888), UniProt A1S9N4, EC 2.7.1.25
  adenosine 5'-phosphosulfate + ATP = 3'-phosphoadenylyl sulfate + ADP + H(+) [RHEA:24152]
  Evidence for the pathway: by sequence model

Sub-pathway: hydrogen sulfide from sulfite (NADPH route)
Step 1 of 1: Sulfite reductase [NADPH] hemoprotein beta-component, gene cysI (Sama_2838), UniProt A1S9I4, EC 1.8.1.2
  hydrogen sulfide + 3 NADP(+) + 3 H2O = sulfite + 3 NADPH + 4 H(+) [RHEA:13801]
  Cofactors: siroheme, [4Fe-4S] cluster
  Evidence for the pathway: by sequence model

Pathway: hydrogen sulfide biosynthesis (sulfur metabolism) in Shewanella amazonensis (strain ATCC BAA-1098 / SB2B).
